Caption: Mechanism of action of various vaccine candidates: I) Recombinant Virus Vector act as an endogenous antigen, thus after processing in the proteasome, they are presented by MHC I to the CD8+ Tc cells leading to Cell Mediated Immune (CMI) response; II) DNA Vaccine are transcribed and translated in the host cell, the protein synthesized then moves to MHC class I pathway or the protein would be released outside the host cell where it act as an exogenous antigen and are presented by MHC II to the CD4+ TH cells leading to humoral immune response, also release of some cytokines by TH cells leads to CMI response as well; III) mRNA vaccines exposed PAMP (Pathogen Associated Molecular Pattern)are recognized by the soluble PRR (Pathogen Recognition Receptor) endocytosed and lead to MHC class II pathway, Thus eliciting the humoral immune response.
Paper: Vaccination strategies to combat novel corona virus SARS-CoV-2. Satish Chandra Pandey, et al. Life Sci. 2020 Sep 1;256:117956-117956. PMC7289747, F1
Pathway figure: Vaccination strategies to combat novel corona virus SARS-CoV-2
